Curated chemical-gene interactions, Comparative Toxicogenomics Database
Organism: Homo sapiens

Interactions in context:
- CYP2D6 affects the abundance of the compound (PMID 10780264)
- [CYP2E1 protein affects the metabolism of Benzene] which affects the chemical synthesis of the compound (PMID 15051535)
- GSTA1 gene polymorphism affects the abundance of the compound (PMID 20100551)
- GSTA1 gene polymorphism affects the reaction [GSTM1 gene polymorphism affects the abundance of the compound] (PMID 20100551)
- GSTM1 gene polymorphism affects the abundance of the compound (PMID 20100551)
- GSTM1 polymorphism affects the abundance of the compound (PMID 17056211)
- [GSTM1 polymorphism co-treated with Smoke] affects the abundance of the compound (PMID 21300142)
- GSTT1 gene polymorphism affects the reaction [GSTM1 gene polymorphism affects the abundance of the compound] (PMID 20100551)
- GSTT1 gene polymorphism affects the abundance of the compound (PMID 20100551)
- [GSTT1 gene SNP affects the metabolism of Benzene] which affects the abundance of the compound (PMID 30086327)
- GSTT1 polymorphism affects the abundance of the compound (PMID 21300142)
- GSTT1 protein polymorphism affects the chemical synthesis of the compound (PMID 15533900, 15935803)
- NQO1 affects the abundance of the compound (PMID 10780264)
- NQO1 polymorphism affects the abundance of the compound (PMID 12798093)

Effects on cell and tissue processes:
- [Toluene results in decreased benzene catabolic process] which results in decreased chemical synthesis of the compound, in Urine (PMID 30086327)
- [Benzene results in increased abundance of the compound] which affects erythrocyte homeostasis, in Blood, Erythrocytes (PMID 32293364)

Compound: S-phenyl-N-acetylcysteine (MeSH C053003)
